Reaction: UMP + Undecaprenyl pyrophosphate bacillosamine = UDP-bacillosamine + all-trans-undecaprenyl phosphate
Not balanced or not checked.

The same reaction in each source database:
- SABIO-RK: Undecaprenyl phosphate + UDP-bacillosamine = UMP + Undecaprenyl pyrophosphate bacillosamine

Names: undecaprenyl phosphate N,N'-diacetylbacillosamine 1-phosphate transferase
EC numbers: 2.7.8.36 (undecaprenyl phosphate N,N'-diacetylbacillosamine 1-phosphate transferase)
Source identifiers: SABIO-RK 15576
MetaNetX MNXR194999
